Organism: Homo sapiens

Regulation collected from pathway and interaction resources:
- AR (Androgen receptor) regulates transcription of [this gene product] [HTRIdb; PMID 20610535]

Intercellular roles and location: intracellular, transmembrane, transmembrane predicted

Target: SEZ6L
Identifier: Q9BYH1
Protein name: Seizure 6-like protein